# ARS-binding factor 1
KEGG ortholog K09249
Symbol: ABF1, BAF1

Genes in model organisms
  Saccharomyces cerevisiae (budding yeast): ABF1
